LIPF (Homo sapiens): relations recorded in HumanCyc
These relations were computed from reaction records, so a cited paper may support only one of the underlying steps.

LIPF catalyses a step that follows the step catalysed by DGAT1; DGAT2; MOGAT1; MOGAT3.
LIPF catalyses a step that precedes the step catalysed by AGK; CEPT1 [PMID 10191259]; DGAT1; DGAT2; DGKA; DGKB; DGKD; DGKE; DGKG; DGKH; DGKI; DGKK; DGKQ; DGKZ; MOGAT1; MOGAT3; SELENOI [PMID 17132865].